Candidate Homo sapiens genes, from OCR of the figure and alias matching: PRKAB2, PRKAG2, PRKAG1, PRKAA1, PRKAA2, SIRT1, PRKAG3, PRKAB1

Caption: In to the presence of oxidative stress or viral infection, oligonol treatment can enhance SIRT1 expression and downstream signaling pathways, leading to activation of autophagy and AMPK pathways. As a result, this may contribute to up-regulation of antioxidant formation and inhibition of viral replication.
Paper: Oligonol promotes anti-aging pathways via modulation of SIRT1-AMPK-Autophagy Pathway. Seul-Ki Park, et al. Nutr Res Pract. 2016 Feb;10(1):3-10. PMC4742308, F6
Pathway figure: Oligonol promotes anti-aging pathways via modulation of SIRT1-AMPK-Autophagy Pathway
